Relations of Homo sapiens ATP1B3 in Comparative Toxicogenomics Database, through Pathway Commons
Pathway Commons computed the links between genes from records about chemicals. Many just mean that two genes share a chemical or a treatment in the cited papers.

ATP1B3 has its expression controlled by FGF2 [PMID 37664457]; NOG [PMID 27188386].
ATP1B3 has its state changed by OGA.
ATP1B3 is affected by 17beta-hydroxy-5alpha-androstan-3-one [PMID 16631469]; 2-methylcholine [PMID 21179406]; 4-hydroxynon-2-enal [PMID 12419474]; Arsenic [PMID 25304211]; Bisphenol B [PMID 34186270]; N-methyl-N'-nitro-N-nitrosoguanidine [PMID 12634122]; Salinomycin [PMID 19682730]; aflatoxin B1 [PMID 27153756, 30157460]; all-trans-retinoic acid [PMID 33167477]; benzene [PMID 19162166]; benzo[a]pyrene [PMID 19770486, 22228805, 32234424]; benzo[a]pyrene diol epoxide I [PMID 20382639]; bisphenol A [PMID 37567409]; caffeine [PMID 35688186]; cyclosporin A [PMID 27989131]; dexamethasone [PMID 25047013]; dorsomorphin [PMID 27188386]; enzyme inhibitor [PMID 23301498]; hydrogen peroxide [PMID 21179406]; ivermectin [PMID 32959892]; nickel sulfate [PMID 16780908, 18651567]; paracetamol [PMID 29067470, 33387578]; quercetin [PMID 21632981]; sodium arsenite [PMID 12760830, 34032870]; tris(2-butoxyethyl) phosphate [PMID 29024780].
ATP1B3 is affected by urethane [PMID 28818685]; valproic acid [PMID 19101580, 23179753, 25979313, 26272509, 27188386, 29154799].